# MICAL1 (microtubule associated monooxygenase, calponin and LIM domain containing 1)

Organism: Homo sapiens
Source: PhosphoSitePlus regulatory sites

Modified sites with a known effect (2):
- S817 phosphorylation: SPERQRLsSLNLTPD | function: molecular association, regulation | process: cytoskeletal reorganization | protein binding: 14-3-3 epsilon (induced); Rab7 (induced); RAB10 (induced) | PMID 36198272
- S960 phosphorylation: ELALRRQsSSPEQQK | domain bMERB_dom | function: molecular association, regulation | process: cytoskeletal reorganization | protein binding: 14-3-3 epsilon (induced); Rab7 (induced); RAB10 (induced) | PMID 36198272

Protein type: Adaptor/scaffold; EC 1.14.13.-; Motility/polarity/chemotaxis
UniProt: Q8TDZ2
